GPC3
Organism: Homo sapiens
Protein name: Glypican-3

Receptors in cell-cell communication lists:
1. CD81 (CD81 antigen): listed by Baccin 2019 (via LIANA), CellTalkDB, Cellinker (via LIANA), ConnectomeDB2025, EMBRACE (via LIANA), LIANA consensus, LRdb, NicheNet v2, OmniPath ligrecextra, Ramilowski 2015, connectomeDB2020, iTALK; plasma membrane ligand; inferred from the human pair; literature supported; PMID 19574424, 23665349, 28098909
2. IGF1R (Insulin-like growth factor 1 receptor): listed by Baccin 2019 (via LIANA), CellTalkDB, Cellinker (via LIANA), ConnectomeDB2025, EMBRACE (via LIANA), LIANA consensus, LRdb, NicheNet v2, OmniPath ligrecextra, Ramilowski 2015, connectomeDB2020, iTALK; plasma membrane ligand; literature supported; PMID 18413366
3. LRP1 (Prolow-density lipoprotein receptor-related protein 1): listed by CellTalkDB, LIANA consensus, LRdb, NicheNet v2, OmniPath ligrecextra; PMID 32196115
4. LRP2 (Low-density lipoprotein receptor-related protein 2): listed by CellTalkDB, LIANA consensus, LRdb, NicheNet v2, OmniPath ligrecextra; PMID 32196115
5. FLT1 (Vascular endothelial growth factor receptor 1): listed by Cellinker (via LIANA), LIANA consensus, NicheNet v2
6. TNFRSF11B (Tumor necrosis factor receptor superfamily member 11B): listed by Cellinker (via LIANA), LIANA consensus, NicheNet v2
7. UNC5C (Netrin receptor UNC5C): listed by Cellinker (via LIANA), LIANA consensus, NicheNet v2
8. UNC5D (Netrin receptor UNC5D): listed by Cellinker (via LIANA), LIANA consensus, NicheNet v2
9. VSIG10L (V-set and immunoglobulin domain-containing protein 10-like): listed by Cellinker (via LIANA), LIANA consensus, NicheNet v2
10. FGFR4 (Fibroblast growth factor receptor 4): listed by Cellinker (via LIANA), NicheNet v2
11. DPP4 (Dipeptidyl peptidase 4): listed by NicheNet v2
12. LRRTM4 (Leucine-rich repeat transmembrane neuronal protein 4): listed by ConnectomeDB2025; inferred from the human pair; PMID 23911103